MNXR123772: arachidonate 5-lipoxygenase

Reaction: 4(S)-hydroperoxy-17(R)-hydroxydocosahexaenoic acid = H(+) + 17R-hydroxy-(4Z,7Z,10Z,13Z,15E,19Z)-docosahexaenoate + O2
Mass and charge balanced.
Compounds:
- 4(S)-hydroperoxy-17(R)-hydroxydocosahexaenoic acid (MNXM114456; chebi:138601), C22H32O5, charge 0, SMILES CC/C=C\C[C@@H](O)/C=C/C=C\C/C=C\C/C=C\C=C\[C@H](CCC(=O)O)OO
- H(+) (MNXM1; mnx:PROTON), H, charge 1, SMILES [H+]
- 17R-hydroxy-(4Z,7Z,10Z,13Z,15E,19Z)-docosahexaenoate (MNXM33735; chebi:90814), C22H31O3, charge -1, SMILES CC/C=C\C[C@@H](O)/C=C/C=C\C/C=C\C/C=C\C/C=C\CCC(=O)[O-]
- O2 (MNXM735438; chebi:15379), O2, charge 0, SMILES O=O
EC numbers: 1.13.11.34 (arachidonate 5-lipoxygenase)

The same reaction in each source database:
- MetaCyc RXN66-503: 17(R)-HDoHE + dioxygen => (4S,17R)-17-hydroxy-4-hydroperoxydocosahexaenoate
- ModelSEED rxn41901: O2 + (4Z,7E,10Z,13Z,15Z,17R,19Z)-17-hydroxydocosa 4,7,10,13,15,19-hexaenoate = (4S,5E,7Z,10Z,13Z,15E,17R,19Z)-4-hydroperoxy17-hydroxydocosa-5,7,10,13,15,19-hexaenoate
